(-)-5'-demethylyatein (cpd32120) in ModelSEED biochemistry

formula C21H22O7, charge 0, mass 386.401; SMILES COc1cc(C[C@H]2C(=O)OC[C@@H]2Cc2ccc3c(c2)OCO3)cc(O)c1OC; InChIKey PFCOJAPJHVVASV-LSDHHAIUSA-N

Synonyms: (-)-3-desmethylyatein; (3R,4R)-4-(2H-1,3-benzodioxol-5-ylmethyl)-3-[(3-hydroxy-4,5-dimethoxyphenyl)methyl]oxolan-2-one; (R,4R)-4-[(2H-1,3-benzodioxol-5-yl)methyl]-3-[(3-hydroxy-4,5-dimethoxyphenyl)methyl]oxolan-2-one; 3-demethylyatein

MetaCyc CPD-18755; ChEBI 90894

Formed in:
- O2 + Reduced flavin + (-)-5'-desmethoxy-yatein <=> H2O + H+ + Flavin + (-)-5'-demethylyatein (rxn44567, EC 1.14.14.131)
- O2 + (-)-5'-desmethoxy-yatein + reduced [NADPH--hemoprotein reductase] <=> H2O + H+ + (-)-5'-demethylyatein + oxidized [NADPH--hemoprotein reductase] (rxn52736)
Consumed in:
- S-Adenosyl-L-methionine + (-)-5'-demethylyatein <=> S-Adenosyl-homocysteine + H+ + Dihydroanhydropodorhizol (rxn42203, EC 2.1.1.330)